Dibenzofuran degradation in Sphingomonas paucimobilis (Pseudomonas paucimobilis)

Class: Xenobiotic degradation

Sub-pathway: 2-hydroxy-2,4-pentadienoate and salicylate from dibenzofuran
Step 2 of 3: 2,2',3-trihydroxybiphenyl dioxygenase, gene dbfB, UniProt P47243, EC 1.13.11.-
  Cofactors: Fe(2+)
  Function: Responsible for meta-cleavage of the first aromatic ring of 2,2',3-trihydroxybiphenyl and 2,3-dihydroxybiphenyl. 2,2',3-trihydroxydiphenyl ether, catechol, 3-methylcatechol, and 4-methylcatechol are oxidized less efficiently and 3,4-dihydroxybiphenyl is oxidized considerably less efficiently.
